YNCD0020W (SGD:S000006577)
Organism: Saccharomyces cerevisiae S288C
Type: Gene Ontology causal activity model

Annotated activities:
- YNCD0020W acts in translational elongation [curator inference: PMID 9023104]
- YNCD0020W acts in regulation of translation in response to stress [direct assay: PMID 27609601]
- YNCD0020W has ribosome binding [direct assay: PMID 27609601]
- YNCD0020W has translation repressor activity [direct assay: PMID 27609601]
- YNCD0020W has triplet codon-amino acid adaptor activity [match to sequence model: PMID 9023104]
Other statements:
- YNCD0020W (located in cytosol) [curator inference: PMID 9023104]